Receptor: Dpp8
Organism: Mus musculus
Protein name: Dipeptidyl peptidase 8

Ligands in cell-cell communication lists:
1. Cxcl10 (C-X-C motif chemokine 10): listed by Ding 2016
2. Cxcl11 (C-X-C motif chemokine 11): listed by Ding 2016
3. Cxcl12 (Stromal cell-derived factor 1): listed by Ding 2016